Schematic summary of this study
TNFAIP8 promotes AML chemoresistance by activating ERK signaling pathway through interaction with Rac1. Yihua Pang, et al. J Exp Clin Cancer Res. 2020;39:158. PMC7427779, F8

Schematic summary of this study. TNFAIP8 interacts with Rac1 and activates Rac1, an upstream factor of MAPK signaling pathway, making GDP-Rac1 transformed into GTP-Rac1, and upregulates ERK pathway ultimately. Activation of ERK pathway mediates AML cell proliferation, cell apoptosis blockage and chemoresistance, leading to leukemia progression ultimately

Candidate Homo sapiens genes, from OCR of the figure and alias matching: ELF1, RAC1, TNFAIP8
